SUMO E3 Ligases in Signaling Pathway of Cancer Cells
The Role of SUMO E3 Ligases in Signaling Pathway of Cancer Cells. Xiaoxia Shi, et al. Int J Mol Sci. 2022 Apr;23(7):3639. PMC8998487, F3

SUMO E3 ligases in the regulation of the hallmarks of cancer. SUMO E3s are involved in cancers by regulating many cellular processes, including the p53 localization, transcription activity, PI3K/AKT signaling, PML protein stability, DNA damage repair, and metastasis. Representative SUMO E3 ligases with their best-defined substrates in these processes are listed. In the p53 signaling pathway, the ligases with green color represent promotion, and those with red color represent inhibition.

Possible Homo sapiens genes, matched automatically to the figure's text: SLX4, PIAS4, VIM, RAC1, SMURF2, PIAS3, ZNF451, TWIST2, PML, PTEN
